A biosynthetic gene cluster
Organism: Streptomyces monomycini NRRL B-24309 (NCBI taxon 371720)
Biosynthetic class: NRPS, Type V
Locus: NZ_JAFIQY010000016.1, positions 32048-35990. Evidence linking the locus to the compound: Heterologous expression [doi:10.1002/anie.201906891]
Annotation: completeness complete, quality high, entry pending.

Genes, in cluster order
- JXZ78_RS19480 (WP_157851668.1): class I SAM-dependent methyltransferase. predicted role: biosynthetic, additional; EC 2.1.1.-
- JXZ78_RS19485 (WP_078624487.1): tRNA-dependent cyclodipeptide synthase. predicted role: biosynthetic; domains cycdipepsynth, CDPS
- JXZ78_RS40810 (WP_050502760.1): cytochrome P450. predicted role: biosynthetic, additional; domains p450
- JXZ78_RS19495 (WP_238783237.1): nitroreductase family protein. predicted role: biosynthetic, additional; domains PF00881

References: doi:10.1002/anie.201906891

This cluster makes guanitrypmycin A1-1 (MIBiG BGC0003080).

Compounds
- guanitrypmycin A1-1: C25H20N8O3, 480.1658 Da; class Tryptophan-derived, Diketopiperazine; SMILES O=C(/C(N1)=C/C2=CC=CC=C2)N3[C@@H](C[C@@]4(C5=NC(C(NC(N)=N6)=O)=C6N5)[C@]3([H])NC7=C4C=CC=C7)C1=O; structure evidence: NMR [doi:10.1002/anie.201906891]; Mass spectrometry [doi:10.1002/anie.201906891]